alanine---glyoxylate transaminase
EC 2.6.1.44
Class: Transferases > Transferring nitrogenous groups > Transaminases
Systematic name: L-alanine:glyoxylate aminotransferase
Also called: AGT; alanine-glyoxylate aminotransferase; alanine-glyoxylic aminotransferase; L-alanine-glycine transaminase

[Reaction]
* L-alanine + glyoxylate = pyruvate + glycine

[Reactions in KEGG]
* Glycine + 2-Oxoglutarate <=> Glyoxylate + L-Glutamate (R00372)
* L-Alanine + 2-Oxobutanoate <=> Pyruvate + (S)-2-Aminobutanoate (R10992)
* L-Alanine + Glyoxylate <=> Pyruvate + Glycine (R00369)

[Substrates]
* L-alanine; glyoxylate

[Products]
* pyruvate; glycine

[Pathways]
* Alanine, aspartate and glutamate metabolism (map00250)
* Glycine, serine and threonine metabolism (map00260)
* Cysteine and methionine metabolism (map00270)
* Glyoxylate and dicarboxylate metabolism (map00630)
* Metabolic pathways (map01100)
* Biosynthesis of secondary metabolites (map01110)

[Comment]
* A pyridoxal-phosphate protein. With one component of the animal enzyme, 2-oxobutanoate can replace glyoxylate. A second component also catalyses the reaction of EC 2.6.1.51 serine---pyruvate transaminase.

[Orthologs]
* alanine-glyoxylate transaminase / serine-glyoxylate transaminase / serine-pyruvate transaminase (AGXT, K00830): human AGXT; budding yeast AGX1; Arabidopsis AGT
* glutamate--glyoxylate aminotransferase (GGAT, K14272): Arabidopsis GGT1, AOAT2
* alanine-glyoxylate transaminase / (R)-3-amino-2-methylpropionate-pyruvate transaminase (AGXT2, K00827): human AGXT2; Arabidopsis AGT3, PYD4, AGT2

[History]
* EC 2.6.1.44 created 1972, modified 1982

[References]
* Noguchi T et al. Characteristics of hepatic alanine-glyoxylate aminotransferase in different mammalian species. Biochem J 169:113-22 (1978) PMID:629740
* Okuno E et al. Co-purification of alanine-glyoxylate aminotransferase with 2-aminobutyrate aminotransferase in rat kidney. Biochim Biophys Acta 715:97-104 (1982) PMID:6803844
* Thompson JS and Richardson KE. Isolation and characterization of an L-alanine: glyoxylate aminotransferase from human liver. J Biol Chem 242:3614-9 (1967) PMID:6038488
